1-(9Z-octadecenoyl)-2-(9Z,12Z,15Z-octadecatrienoyl)-sn-glycero-3-phosphate (cpd25129) in ModelSEED biochemistry

formula C39H67O8P, charge -2, mass 696.0; SMILES CC/C=C\C/C=C\C/C=C\CCCCCCCC(=O)O[C@H](COC(=O)CCCCCCC/C=C\CCCCCCCC)COP(=O)([O-])[O-]; InChIKey ISQZDMYWHAMARJ-GXCBCVOFSA-L

Synonyms: 1-18:1-2-18:3-phosphatidate; 1-18:1-2-18:3-phosphatidic acid; 18:1-18:3-PA

MetaCyc CPD-8272

Formed in:
- H2O [inside] + ATP [inside] + 1-(9Z-octadecenoyl)-2-(9Z,12Z,15Z-octadecatrienoyl)-sn-glycero-3-phosphate [inside] => ADP [inside] + Phosphate [inside] + H+ [inside] + 1-(9Z-octadecenoyl)-2-(9Z,12Z,15Z-octadecatrienoyl)-sn-glycero-3-phosphate [outside] (rxn18236, EC 3.6.3.1)